Pathway figure: Bioengineering strategies to control epithelial-to-mesenchymal transition for studies of cardiac development and disease
Paper: Bioengineering strategies to control epithelial-to-mesenchymal transition for studies of cardiac development and disease. Dawn Bannerman, et al. APL Bioeng. 2021 Jun;5(2):021504. PMC8068500, F2
Possible Homo sapiens genes, matched automatically to the figure's text: WT1, SRF, CTNNB1

Caption: Endothelial-to-mesenchymal transition in the heart. The left panel represents the main activators (in green), signaling pathways (in blue) and transcription factors (in purple) that control the EMT process in the heart. The middle panel is a schematic of the EMT during development, and how it contributes to the generation of other cardiac cells types in the heart (brackets represent a minor population). The right panel shows cardiac EMT in adult hearts. In adults, EMT is triggered after cardiac diseases such as acute myocardial infarction. After suffering from myocardial infarction, epicardial cell undergo EMT. However, epicardial cells are in a different state compared to development (blue vs yellow colors). Although EMT is a normal process in the neonatal heart (indicated by thick arrow), it is not as efficient and common in the adult. Moreover, adult EMT mainly give rise to fibroblasts, whereas the other potential cell products are scarce. Tβ4: thymosin β4. BMP: bone morphogenetic proteins. TGFβ: tumor growth factor β. TRKa: tyrosine kinase receptor activators. NOTCHa: NOTCH signaling pathway activators. IL-6: interleukin 6. Wt1: Wilms' tumor suppressor gene1 protein. STE20a: sterile 20-like protein kinase activators. Figure created with BioRender.com.
